ammonia (Saccharomyces cerevisiae): relations recorded in KEGG
The pairs below are inferred automatically from reactions and complexes. Any citations are for those, not for the pair itself.

ammonia is produced from 2-phenylacetamide; L-selenocystathionine; L-selenomethionine; monocarboxylic acid amide.